Circulatory EVs transport complement C1q for promoting neuronal AB42 production in AD
Circulatory extracellular vesicles transport complement C1q for promoting neuronal amyloid-β production in Alzheimer’s disease. Yang Yu, et al. J Neuroinflammation. 2025;22(NA). PMC12395740, F7

Schematic model of circulatory EVs transport complement C1q for promoting neuronal Aβ42 production in AD. During the progression of AD (in the APP/PS1 mouse model), circulatory extracellular vesicles (APPEVs) can cross the blood-brain barrier (BBB) without disrupting its tight junctions, allowing them to be delivered into the brain. APPEVs transport complement protein C1q to neurons, activating the neuronal JAK2-STAT1 signaling pathway, which leads to the upregulation of BACE1 expression. Subsequently, BACE1 cleaves APP within lipid rafts, increasing Aβ42 production and promoting the aggregation of Aβ plaques in the brain, thereby accelerating the progression of AD

Automatic matches of the figure's words to Homo sapiens gene names (unchecked): BACE1, JAK2, STAT1, APP
